NADH dehydrogenase [ubiquinone] iron-sulfur protein 3, mitochondrial (gene NDUFS3, UniProt O75489, HMDBP00140, locus 11p11.11); also called CI-30kD, Complex I-30kD, NADH-ubiquinone oxidoreductase 30 kDa subunit

Organism: Homo sapiens
EC: 7.1.1.2
Location: Mitochondrion inner membrane
General function: Involved in oxidoreductase activity, acting on NADH or NADPH
Specific function: Core subunit of the mitochondrial membrane respiratory chain NADH dehydrogenase (Complex I) that is believed to belong to the minimal assembly required for catalysis. Complex I functions in the transfer of electrons from NADH to the respiratory chain. The immediate electron acceptor for the enzyme is believed to be ubiquinone (By similarity).
Domains: Complex1_30kDa (PF00329)

Reactions:
NADH+acceptor = NAD+reduced acceptor (experimental data)

Pathways:
Alzheimer disease (map05010); Doxorubicin Metabolism Pathway (SMP00650); Huntington disease (map05016); Oxidative phosphorylation (map00190); Parkinson disease (map05012)

Associated metabolites:
NAD; NADH; Ubiquinone-1; Ubiquinol 8; Sulfide; Fe2+; FAD; QH2; Ubiquinone-2; Coenzyme Q10; QH(2)

Gene Ontology:
Biological process: mitochondrial electron transport, NADH to ubiquinone; negative regulation of cell growth; induction of apoptosis; reactive oxygen species metabolic process; small molecule metabolic process
Cellular component: mitochondrial respiratory chain complex I
Function: catalytic activity; nadh dehydrogenase (ubiquinone) activity; nadh dehydrogenase (quinone) activity; oxidoreductase activity; nadh dehydrogenase activity; oxidoreductase activity, acting on nadh or nadph
Molecular function: NADH dehydrogenase (ubiquinone) activity; electron carrier activity
Process: oxidation reduction; metabolic process

References:
PMID 14702039, PMID 15489334, PMID 10931946, PMID 12611891, PMID 9647766, PMID 19463981, PMID 19892738, PMID 10967146